MNXR205298: reaction in the MetaNetX namespace

Reaction: 3alpha,7alpha,12alpha-trihydroxy-5beta-cholest-24-en-26-oyl-CoA (MNXM1103943) + H2O (WATER) = 24(R),25(R)-varanoyl-CoA (MNXM1560367) + 4 H(+) (MNXM1)
Mass and charge balanced.
Compounds:
- 3alpha,7alpha,12alpha-trihydroxy-5beta-cholest-24-en-26-oyl-CoA (MNXM1103943; chebi:27505), C48H78N7O20P3S, charge 0, SMILES CC(=CCC[C@@H](C)[C@H]1CC[C@H]2[C@@H]3[C@H](O)C[C@@H]4C[C@H](O)CC[C@]4(C)[C@H]3C[C@H](O)[C@]12C)C(=O)SCCNC(=O)CCNC(=O)[C@H](O)C(C)(C)COP(=O)(O)OP(=O)(O)OC[C@H]1O[C@@H](N2C=NC3=C2N=CN=C3N)[C@H](O)[C@@H]1OP(=O)(O)O
- H2O (WATER; mnx:WATER), H2O, charge 0, SMILES [H]O[H]
- 24(R),25(R)-varanoyl-CoA (MNXM1560367; vmhM:CE5168), C48H76N7O21P3S, charge -4, SMILES CC(CCC(O)C(C)C(=O)SCCN=C([O-])CCN=C([O-])C(O)C(C)(C)COP(=O)(O)OP(=O)(O)OCC1OC(N2C=NC3=C(N)N=CN=C32)C(O)C1OP(=O)([O-])[O-])C1CCC2C3C(O)CC4CC(O)CCC4(C)C3CC(O)C12C
- H(+) (MNXM1; mnx:PROTON), H, charge 1, SMILES [H+]

The same reaction in each source database:
- VMH HMR_1644: Water + 3alpha,7alpha,12alpha-Trihydroxy-5beta-cholest-24-enoyl-CoA => 3alpha,7alpha,12alpha,24-Tetrahydroxy-5beta-cholestanoyl-CoA
- VMH RE3248M: Water + 3alpha,7alpha,12alpha-Trihydroxy-5beta-cholest-24-enoyl-CoA => 24(R),25(R)-varanoyl-CoA
- VMH RE3248X: Water + 3alpha,7alpha,12alpha-Trihydroxy-5beta-cholest-24-enoyl-CoA => 24(R),25(R)-varanoyl-CoA
- VMH r0744: Water + 3alpha,7alpha,12alpha-Trihydroxy-5beta-cholest-24-enoyl-CoA => 3alpha,7alpha,12alpha,24-Tetrahydroxy-5beta-cholestanoyl-CoA
